Regulon: FMN regulon
Species: Vibrio cholerae O1 biovar eltor str. N16961
Database: RegPrecise 3
Biological process: Riboflavin biosynthesis
Effector: Flavin mononucleotide
Regulator family: RF00050
Regulog: FMN - Vibrionales
Regulator type: RNA regulatory element
Size: 1 genes in 1 operons
Method: comparative genomics reconstruction; positions are relative to the first gene's start codon

Regulated operons:
- ribB. Element: ACAATATTCTCAGGG... at -254 (score 112). Genes: ribB (VCA1060): 3,4-dihydroxy-2-butanone 4-phosphate synthase.
